Organism: Mus musculus
Source: TRRUST v2
Content: regulatory links found by sentence-based text mining and checked by hand

Activated targets (2):
- Shh (sonic hedgehog signaling molecule): PMID 18694563
- Pax6 (paired box 6): PMID 12072567

Repressed targets (3):
- Crygd (crystallin, gamma D): PMID 11139622
- Wnt1 (WNT family member 1): PMID 18094027, 20682799
- Wnt8b (WNT family member 8B): PMID 20890044

Transcription factor: Six3 (sine oculis-related homeobox 3)
